7,8-dihydroneopterin triphosphate biosynthesis in Yersinia pestis bv. Antiqua (strain Angola)

Class: Cofactor biosynthesis

Sub-pathway: 7,8-dihydroneopterin triphosphate from GTP
Step 1 of 1: GTP cyclohydrolase 1, gene folE (YpAngola_A3014), UniProt A9R1B1, EC 3.5.4.16
  GTP + H2O = 7,8-dihydroneopterin 3'-triphosphate + formate + H(+) [RHEA:17473]
  Evidence for the pathway: by sequence model
